# RALGAPA2
Organism: Homo sapiens

Complexes listed under this subunit:
RalGAP2: RALGAPA2 x2, RALGAPB x2 [PDB, SIGNOR; PDB:9qwp]